Summary of intravascular/extravascular Hb/heme clearance and cellular/tissue distribution
Haptoglobin, hemopexin, and related defense pathways—basic science, clinical perspectives, and drug development. Dominik J. Schaer, et al. Front Physiol. 2014;5:415. PMC4211382, F3

Summary of intravascular/extravascular Hb/heme clearance and cellular/tissue distribution. The main components of the Hb/heme detoxification system are haptoglobin (Hp), which sequesters Hb in the oxidatively protected Hb-Hp complex and hemopexin (Hx). The Hb-Hp complex is cleared and metabolized by CD163+ macrophages. Alternatively, during more severe hemolysis, free heme—after release from ferric Hb—can be detoxified by the hemopexin (Hx) rescue pathway. In all scenarios heme is finally detoxified by the heme oxygenases, which provide free iron for export by ferroportin or, alternatively, storage in the ferritin complex. The physiologic clearance and detoxification organs for Hb/heme are the liver and spleen, respectively, while the primary targets of Hb/heme toxic activities are the vascular endothelium and the kidney.

Automatic matches of the figure's words to Homo sapiens gene names (unchecked): LRP1, HP, CD163
Automatic matches of the figure's words to Mus musculus gene names (unchecked): Lrp1, hb, Hp, Cd163
